MC5R (melanocortin 5 receptor)
Signalling relations curated in SPIKE. Organism: Homo sapiens.

Member of: Rhodopsin-alpha (family)